Candidate Homo sapiens genes, from OCR of the figure and alias matching: BAS, VDR, NGF
Candidate Mus musculus genes, from OCR of the figure and alias matching: Bas, Vdr, Ngf, Ie

Caption: Summary of the possible signaling pathway between gut microbiota-bile acids axis and IBS-D. The metabolic disorder of the gut microbiota-bile acid axis could lead to the higher secretion levels of secondary BAs, which activate a series of signaling pathways in the intestinal epithelium, resulting in VH, damage of intestinal mucosal barrier function, increased intestinal motility, and increased intestinal bile acid excretion, thus promoting the occurrence of IBS-D. On the one hand, the reduced expression of FXR can not only upregulate the NGF/TRPV1 signaling pathway to cause VH but also downregulate FGF19/15 that can regulate the JNK1/2 and ERK1/2 signaling pathway to make an inhibition on intestinal barrier function and promote autophagy. On the other hand, the increased secondary BAs can activate TGR5 on EC cells to up-regulate the expression of 5–HT and CGRP, causing increased colonic motility. At the same time, 5-HT could upregulate the release of 5-HT3R to cause VH and transmit stimulus to the spinal cord, the process of which may be involved in the brain-gut interaction. Abbreviations: BAs: bile acids; FXR: farnesoid X receptor; NGF: nerve growth factor; TRPV1: transient receptor potential vanilloid 1; VH: visceral hypersensitivity; FGF19/15: fibroblast growth factor (FGF) 19/15; JNK: c-Jun N-terminal kinase; ERK: extracellular signal-regulated kinase; TJ: tight junction; CYP7A1: cholesterol 7α-hydroxylase; SHP: small heterodimer partner; TGR5: G-protein-coupled bile acid receptor 1; 5-HT: 5-hydroxytryptamine; 5-HT3R: 5-hydroxytryptamine 3 receptor; CGRP: calcitonin gene-related peptide; EC: enterochromaffin; SCFA: short-chain fatty acids; ENS: enteric nervous system; CNS: central nervous system; VDR: vitamin D receptor.
Paper: Gut Microbiota-Bile Acid Crosstalk in Diarrhea-Irritable Bowel Syndrome. Kai Zhan, et al. Biomed Res Int. 2020;2020:3828249. PMC7676935, F2
Pathway figure: Summary of the possible signaling pathway between gut microbiota-bile acids axis and IBS-D
